One subsystem of Pseudomonas aeruginosa UCBPP-PA14 (BioModels MODEL2106110001), a genome-scale metabolic model of Pseudomonas aeruginosa UCBPP-PA14: 3 reactions and 2 genes.

reaction | equation | compartment | EC | gene rule | PMID
3-aminopropanaldehyde dehydrogenase | H2O + NAD + 3-aminopropanaldehyde ⇌ NADH + H+ + beta-Alanine | cytosol | 1.2.1.3, 1.2.1.5, 1.2.1.19 | aldH | -
Aspartate 1-decarboxylase | L-Aspartate + H+ → CO2 + beta-Alanine | cytosol | 4.1.1.11, 4.1.1.15 | panD | -
1,3-diaminopropane oxidase | H2O + O2 + 1,3-Propanediamine → NH3 + H2O2 + 3-Aminopropanal | cytosol | 1.4.3.21, 1.4.3.22 | - | -

Genes: aldH, panD

Subsystem: beta-Alanine metabolism